PathWhiz transport with no transporter recorded (Mus musculus)

PE(16:0/16:0): Endoplasmic Reticulum Membrane <=> Mitochondrial Inner Membrane
PA(18:1(11Z)/18:0): Mitochondrial Outer Membrane => Mitochondrial Inner Membrane
an L-1-Phosphatidylethanolamine: Mitochondrial Inner Membrane => Mitochondrial membrane
an L-1-Phosphatidylethanolamine: Endoplasmic Reticulum Membrane => Mitochondrial membrane
Phosphatidylcholine: Endoplasmic Reticulum Membrane <=> Mitochondrial membrane
PA(14:0/14:0): Mitochondrial Outer Membrane => Mitochondrial Inner Membrane
PE(14:0/14:0): Mitochondrial Inner Membrane => Mitochondrial membrane
PE(14:0/14:0): Endoplasmic Reticulum Membrane => Mitochondrial membrane
PC(14:0/14:0): Endoplasmic Reticulum Membrane <=> Mitochondrial membrane
PE(14:0/14:1(9Z)): Mitochondrial Inner Membrane => Mitochondrial membrane
PE(14:0/14:1(9Z)): Endoplasmic Reticulum Membrane => Mitochondrial membrane
PC(14:0/14:1(9Z)): Endoplasmic Reticulum Membrane <=> Mitochondrial membrane
PE(14:0/15:0): Mitochondrial Inner Membrane => Mitochondrial membrane
PE(14:0/15:0): Endoplasmic Reticulum Membrane => Mitochondrial membrane
PC(14:0/15:0): Endoplasmic Reticulum Membrane <=> Mitochondrial membrane
PE(14:0/16:0): Mitochondrial Inner Membrane => Mitochondrial membrane
PE(14:0/16:0): Endoplasmic Reticulum Membrane => Mitochondrial membrane
PC(14:0/16:0): Endoplasmic Reticulum Membrane <=> Mitochondrial membrane
PE(14:0/16:1(9Z)): Mitochondrial Inner Membrane => Mitochondrial membrane
PE(14:0/16:1(9Z)): Endoplasmic Reticulum Membrane => Mitochondrial membrane
PC(14:0/16:1(9Z)): Endoplasmic Reticulum Membrane <=> Mitochondrial membrane
PE(14:0/18:0): Mitochondrial Inner Membrane => Mitochondrial membrane
PE(14:0/18:0): Endoplasmic Reticulum Membrane => Mitochondrial membrane
PC(14:0/18:0): Endoplasmic Reticulum Membrane <=> Mitochondrial membrane
PE(14:0/18:1(11Z)): Mitochondrial Inner Membrane => Mitochondrial membrane
PE(14:0/18:1(11Z)): Endoplasmic Reticulum Membrane => Mitochondrial membrane
PC(14:0/18:1(11Z)): Endoplasmic Reticulum Membrane <=> Mitochondrial membrane
PE(14:0/18:1(9Z)): Mitochondrial Inner Membrane => Mitochondrial membrane
PE(14:0/18:1(9Z)): Endoplasmic Reticulum Membrane => Mitochondrial membrane
PC(14:0/18:1(9Z)): Endoplasmic Reticulum Membrane <=> Mitochondrial membrane
PE(14:0/18:2(9Z,12Z)): Mitochondrial Inner Membrane => Mitochondrial membrane
PE(14:0/18:2(9Z,12Z)): Endoplasmic Reticulum Membrane => Mitochondrial membrane
PC(14:0/18:2(9Z,12Z)): Endoplasmic Reticulum Membrane <=> Mitochondrial membrane
PE(14:0/18:3(6Z,9Z,12Z)): Mitochondrial Inner Membrane => Mitochondrial membrane
PE(14:0/18:3(6Z,9Z,12Z)): Endoplasmic Reticulum Membrane => Mitochondrial membrane
PC(14:0/18:3(6Z,9Z,12Z)): Endoplasmic Reticulum Membrane <=> Mitochondrial membrane
PE(14:0/18:3(9Z,12Z,15Z)): Mitochondrial Inner Membrane => Mitochondrial membrane
PE(14:0/18:3(9Z,12Z,15Z)): Endoplasmic Reticulum Membrane => Mitochondrial membrane
PC(14:0/18:3(9Z,12Z,15Z)): Endoplasmic Reticulum Membrane <=> Mitochondrial membrane
PE(14:0/18:4(6Z,9Z,12Z,15Z)): Mitochondrial Inner Membrane => Mitochondrial membrane
PE(14:0/18:4(6Z,9Z,12Z,15Z)): Endoplasmic Reticulum Membrane => Mitochondrial membrane
PC(14:0/18:4(6Z,9Z,12Z,15Z)): Endoplasmic Reticulum Membrane <=> Mitochondrial membrane
an L-1-Phosphatidylserine: Endoplasmic Reticulum Membrane => Mitochondrial Inner Membrane
PE(14:0/20:0): Mitochondrial Inner Membrane => Mitochondrial membrane
PE(14:0/20:0): Endoplasmic Reticulum Membrane => Mitochondrial membrane
PC(14:0/20:0): Endoplasmic Reticulum Membrane <=> Mitochondrial membrane
PE(14:0/20:1(11Z)): Mitochondrial Inner Membrane => Mitochondrial membrane
PE(14:0/20:1(11Z)): Endoplasmic Reticulum Membrane => Mitochondrial membrane
PC(14:0/20:1(11Z)): Endoplasmic Reticulum Membrane <=> Mitochondrial membrane
an L-1-Phosphatidylethanolamine: Endoplasmic Reticulum Membrane <=> Mitochondrial Inner Membrane
PE(14:0/20:2(11Z,14Z)): Mitochondrial Inner Membrane => Mitochondrial membrane
PE(14:0/20:2(11Z,14Z)): Endoplasmic Reticulum Membrane => Mitochondrial membrane
PC(14:0/20:2(11Z,14Z)): Endoplasmic Reticulum Membrane <=> Mitochondrial membrane
PE(14:0/20:3(5Z,8Z,11Z)): Mitochondrial Inner Membrane => Mitochondrial membrane
PE(14:0/20:3(5Z,8Z,11Z)): Endoplasmic Reticulum Membrane => Mitochondrial membrane
PC(14:0/20:3(5Z,8Z,11Z)): Endoplasmic Reticulum Membrane <=> Mitochondrial membrane
PE(14:0/20:3(8Z,11Z,14Z)): Mitochondrial Inner Membrane => Mitochondrial membrane
PE(14:0/20:3(8Z,11Z,14Z)): Endoplasmic Reticulum Membrane => Mitochondrial membrane
PC(14:0/20:3(8Z,11Z,14Z)): Endoplasmic Reticulum Membrane <=> Mitochondrial membrane
PE(14:0/20:4(5Z,8Z,11Z,14Z)): Mitochondrial Inner Membrane => Mitochondrial membrane
PE(14:0/20:4(5Z,8Z,11Z,14Z)): Endoplasmic Reticulum Membrane => Mitochondrial membrane
PC(14:0/20:4(5Z,8Z,11Z,14Z)): Endoplasmic Reticulum Membrane <=> Mitochondrial membrane
PE(14:0/20:4(8Z,11Z,14Z,17Z)): Mitochondrial Inner Membrane => Mitochondrial membrane
PE(14:0/20:4(8Z,11Z,14Z,17Z)): Endoplasmic Reticulum Membrane => Mitochondrial membrane
PC(14:0/20:4(8Z,11Z,14Z,17Z)): Endoplasmic Reticulum Membrane <=> Mitochondrial membrane
PE(14:0/20:5(5Z,8Z,11Z,14Z,17Z)): Mitochondrial Inner Membrane => Mitochondrial membrane
PE(14:0/20:5(5Z,8Z,11Z,14Z,17Z)): Endoplasmic Reticulum Membrane => Mitochondrial membrane
PC(14:0/20:5(5Z,8Z,11Z,14Z,17Z)): Endoplasmic Reticulum Membrane <=> Mitochondrial membrane
PE(14:0/22:0): Mitochondrial Inner Membrane => Mitochondrial membrane
PE(14:0/22:0): Endoplasmic Reticulum Membrane => Mitochondrial membrane
PC(14:0/22:0): Endoplasmic Reticulum Membrane <=> Mitochondrial membrane
PE(14:0/22:1(13Z)): Mitochondrial Inner Membrane => Mitochondrial membrane
PE(14:0/22:1(13Z)): Endoplasmic Reticulum Membrane => Mitochondrial membrane
PC(14:0/22:1(13Z)): Endoplasmic Reticulum Membrane <=> Mitochondrial membrane
PE(14:0/22:2(13Z,16Z)): Mitochondrial Inner Membrane => Mitochondrial membrane
PE(14:0/22:2(13Z,16Z)): Endoplasmic Reticulum Membrane => Mitochondrial membrane
PC(14:0/22:2(13Z,16Z)): Endoplasmic Reticulum Membrane <=> Mitochondrial membrane
PE(14:0/22:4(7Z,10Z,13Z,16Z)): Mitochondrial Inner Membrane => Mitochondrial membrane
PE(14:0/22:4(7Z,10Z,13Z,16Z)): Endoplasmic Reticulum Membrane => Mitochondrial membrane
PC(14:0/22:4(7Z,10Z,13Z,16Z)): Endoplasmic Reticulum Membrane <=> Mitochondrial membrane
PE(14:0/22:5(4Z,7Z,10Z,13Z,16Z)): Mitochondrial Inner Membrane => Mitochondrial membrane
PE(14:0/22:5(4Z,7Z,10Z,13Z,16Z)): Endoplasmic Reticulum Membrane => Mitochondrial membrane
PC(14:0/22:5(4Z,7Z,10Z,13Z,16Z)): Endoplasmic Reticulum Membrane <=> Mitochondrial membrane
PE(14:0/22:5(7Z,10Z,13Z,16Z,19Z)): Mitochondrial Inner Membrane => Mitochondrial membrane
PE(14:0/22:5(7Z,10Z,13Z,16Z,19Z)): Endoplasmic Reticulum Membrane => Mitochondrial membrane
PC(14:0/22:5(7Z,10Z,13Z,16Z,19Z)): Endoplasmic Reticulum Membrane <=> Mitochondrial membrane
PE(14:0/22:6(4Z,7Z,10Z,13Z,16Z,19Z)): Mitochondrial Inner Membrane => Mitochondrial membrane
PE(14:0/22:6(4Z,7Z,10Z,13Z,16Z,19Z)): Endoplasmic Reticulum Membrane => Mitochondrial membrane
PC(14:0/22:6(4Z,7Z,10Z,13Z,16Z,19Z)): Endoplasmic Reticulum Membrane <=> Mitochondrial membrane
PE(14:0/24:0): Mitochondrial Inner Membrane => Mitochondrial membrane
PE(14:0/24:0): Endoplasmic Reticulum Membrane => Mitochondrial membrane
PC(14:0/24:0): Endoplasmic Reticulum Membrane <=> Mitochondrial membrane
PE(14:0/24:1(15Z)): Mitochondrial Inner Membrane => Mitochondrial membrane
PE(14:0/24:1(15Z)): Endoplasmic Reticulum Membrane => Mitochondrial membrane
PC(14:0/24:1(15Z)): Endoplasmic Reticulum Membrane <=> Mitochondrial membrane
PE(14:1(9Z)/14:1(9Z)): Mitochondrial Inner Membrane => Mitochondrial membrane
PE(14:1(9Z)/14:1(9Z)): Endoplasmic Reticulum Membrane => Mitochondrial membrane
PC(14:1(9Z)/14:1(9Z)): Endoplasmic Reticulum Membrane <=> Mitochondrial membrane
PE(14:1(9Z)/15:0): Mitochondrial Inner Membrane => Mitochondrial membrane
PE(14:1(9Z)/15:0): Endoplasmic Reticulum Membrane => Mitochondrial membrane
PC(14:1(9Z)/15:0): Endoplasmic Reticulum Membrane <=> Mitochondrial membrane
PE(14:1(9Z)/16:0): Mitochondrial Inner Membrane => Mitochondrial membrane
PE(14:1(9Z)/16:0): Endoplasmic Reticulum Membrane => Mitochondrial membrane
PC(14:1(9Z)/16:0): Endoplasmic Reticulum Membrane <=> Mitochondrial membrane
PE(14:1(9Z)/16:1(9Z)): Mitochondrial Inner Membrane => Mitochondrial membrane
PE(14:1(9Z)/16:1(9Z)): Endoplasmic Reticulum Membrane => Mitochondrial membrane
PC(14:1(9Z)/16:1(9Z)): Endoplasmic Reticulum Membrane <=> Mitochondrial membrane
PE(14:1(9Z)/18:0): Mitochondrial Inner Membrane => Mitochondrial membrane
PE(14:1(9Z)/18:0): Endoplasmic Reticulum Membrane => Mitochondrial membrane
PC(14:1(9Z)/18:0): Endoplasmic Reticulum Membrane <=> Mitochondrial membrane
PE(14:1(9Z)/18:1(11Z)): Mitochondrial Inner Membrane => Mitochondrial membrane